TTN: innate immunity interactions
Curated in InnateDB. Organism: Homo sapiens.

- ADRB2 physically associates with TTN (physical association). coimmunoprecipitation, epithelial cell, embryonic kidney cell line, PMID 23798571